Text mining of the figure suggests these Homo sapiens genes: A2M, VWF, SERP1, PLG
Text mining of the figure suggests these Mus musculus genes: A2m, Vwf, Serp1, lla, Plg

Caption: The thrombotic and thrombolytic cascades and primordial immune response. The thrombotic pathways (intrinsic and extrinsic) and the thrombolytic (fibrinolysis) pathway involve a complex cascade of protease activation. Solid arrows indicate the conversion to an active protease, while dotted line arrows indicate the activity of the activating upstream protease. A variety of inhibitors are shown, with serpin inhibitors denoted by a serpin protein structural image. Examples of early primordial immune response origins are noted in context of the pathways. MYA, million years ago.
Paper: Fibrinolytic Serine Proteases, Therapeutic Serpins and Inflammation: Fire Dancers and Firestorms. Jordan R. Yaron, et al. Front Cardiovasc Med. 2021;8:648947. PMC8044766, F1
Pathway figure: Thrombotic and thrombolytic cascades and primordial immune response
